Organism: Methylophilales bacterium HTCC2181
Source: RegPrecise 3
Regulator type: Transcription factor
Regulation mode: repressor
Size: 5 genes in 1 operons
Method: comparative genomics reconstruction; positions are relative to the first gene's start codon

Regulated operons:
Operon bioB-bioF-bioH-bioC-bioD
  Site: TTGTTAAAA-(14)-GCTTAACCA at -81 (score 7)
  bioB (MB2181_06030): Biotin synthase (EC 2.8.1.6)
  bioF (MB2181_06025): 8-amino-7-oxononanoate synthase (EC 2.3.1.47)
  bioH (MB2181_06020): Biotin synthesis protein bioH
  bioC (MB2181_06015): Biotin synthesis protein bioC
  bioD (MB2181_06010): Dethiobiotin synthetase (EC 6.3.3.3)

Regulon: BirA regulon
Biological process: Biotin biosynthesis
Effector: Biotin
Regulator family: BirA
Regulator locus tag: MB2181_03060
Regulog: BirA - Various betaproteobacteria
